BCAAs and fatty acids regulating inflammatory signals
Coordinated Modulation of Energy Metabolism and Inflammation by Branched-Chain Amino Acids and Fatty Acids. Zhenhong Ye, et al. Front Endocrinol (Lausanne). 2020;11:617. PMC7506139, F3

Mechanism of BCAAs and fatty acids regulating inflammatory signals. BCAAs and different types of fatty acids regulate the inflammatory response through the NF-κB pathway and NLRP3. SFAs, saturated fatty acids; UFAs, unsaturated fatty acids; TXNIP, thioredoxin-interacting protein.

Possible Homo sapiens genes, matched automatically to the figure's text: FAS, IL1B, NLRP3
Possible Mus musculus genes, matched automatically to the figure's text: Fas, Apk, tip, Il1b, Nlrp3
